Organism: Homo sapiens
Source: UbiBrowser, known E3 ligase substrates

Substrates (4):
- AURKA (aurora kinase A): PMID 24658274
- BIRC5 (baculoviral IAP repeat containing 5): PMID 25778398
- SNAI1 (snail family transcriptional repressor 1): PMID 34249081
- SRC (SRC proto-oncogene, non-receptor tyrosine kinase): PMID 32839549

E3 family: F-box
E3 ubiquitin ligase: FBXL7 (F-box and leucine rich repeat protein 7)
